Target: EPHX2
Organism: Homo sapiens
Identifier: P34913
Protein name: Bifunctional epoxide hydrolase 2

Regulation collected from pathway and interaction resources:
- HNF4A (Hepatocyte nuclear factor 4-alpha) acts on EPHX2 [SPIKE; PMID 18163890]
- FOS (Protein c-Fos) induces transcription of EPHX2 [ExTRI, NTNU.Curated; PMID 17495027]
- FOSB+JUN complex induces transcription of EPHX2 [ExTRI, NTNU.Curated; PMID 17495027]
- FOSB+JUNB complex induces transcription of EPHX2 [ExTRI, NTNU.Curated; PMID 17495027]
- FOSB+JUND complex induces transcription of EPHX2 [ExTRI, NTNU.Curated; PMID 17495027]
- FOSL1+JUN complex induces transcription of EPHX2 [ExTRI, NTNU.Curated; PMID 17495027]
- FOSL1+JUNB complex induces transcription of EPHX2 [ExTRI, NTNU.Curated; PMID 17495027]
- FOSL1+JUND complex induces transcription of EPHX2 [ExTRI, NTNU.Curated; PMID 17495027]
- FOSL2+JUN complex induces transcription of EPHX2 [ExTRI, NTNU.Curated; PMID 17495027]
- FOSL2+JUNB complex induces transcription of EPHX2 [ExTRI, NTNU.Curated; PMID 17495027]
- FOSL2+JUND complex induces transcription of EPHX2 [ExTRI, NTNU.Curated; PMID 17495027]
- FOS+JUN complex induces transcription of EPHX2 [ExTRI, NTNU.Curated; PMID 17495027]
- FOS+JUNB complex induces transcription of EPHX2 [ExTRI, NTNU.Curated; PMID 17495027]
- FOS+JUND complex induces transcription of EPHX2 [ExTRI, NTNU.Curated; PMID 17495027]
- JUN complex induces transcription of EPHX2 [ExTRI, NTNU.Curated; PMID 17495027]
- JUN (Transcription factor Jun) induces transcription of EPHX2 [ExTRI, NTNU.Curated; PMID 17495027]
- JUNB complex induces transcription of EPHX2 [ExTRI, NTNU.Curated; PMID 17495027]
- JUNB+JUND complex induces transcription of EPHX2 [ExTRI, NTNU.Curated; PMID 17495027]
- JUND complex induces transcription of EPHX2 [ExTRI, NTNU.Curated; PMID 17495027]
- JUN+JUNB complex induces transcription of EPHX2 [ExTRI, NTNU.Curated; PMID 17495027]
- JUN+JUND complex induces transcription of EPHX2 [ExTRI, NTNU.Curated; PMID 17495027]
- SP1 (Transcription factor Sp1) represses transcription of EPHX2 [ExTRI, NTNU.Curated; PMID 20888937]
- Transcription factors without a cited paper, each regulates transcription of EPHX2: HNF4A [ENCODE-proximal, PAZAR, TFe, DoRothEA confidence A]
- Small molecules without a cited paper, each acts on EPHX2: 104741, 24821094, 71226662 [CancerDrugsDB]
- Binding partners, no direction known: EPHX2 [BioGRID, HINT, Lit-BM-17; PMID 15096040, 15196990, 16322563, 21192659, 25800114, 25877959, 31123712, 33620196, 34818007, 35217618, 38301027]; NIPSNAP3A [HPRD, SPIKE; PMID 16169070]

Intercellular roles and location: intracellular, receptor